MNXR186062: reaction in the MetaNetX namespace

Reaction: (2R,3S)-2,4',5,7-tetrahydroxyisoflavanone (MNXM2322) + 2 Flavin (MNXM729101) + H2O (WATER) = 2 Reduced flavin (MNXM728242) + O2 (MNXM735438) + apigenin (MNXM879)
Not balanced or not checked.

The same reaction in each source database:
- ModelSEED rxn45031: O2 + Apigenin + 2 Reduced flavin = H2O + H+ + 2-Hydroxy-2,3-dihydrogenistein + 2 Flavin
